Pathway figure: JAK2 overexpression alleviates C2C12 myoblasts I/R injury through the AKT and ERK1/2 pathway
Paper: Muscular proteomic profiling of deep pressure ulcers reveals myoprotective role of JAK2 in ischemia and reperfusion injury. Zan Liu, et al. Am J Transl Res. 2018;10(11):3413-3429. PMC6291713, F8
Text mining of the figure suggests these Homo sapiens genes: IFNG, TYK2, JAK2, STAT3, BAD, BCL2, MTOR, ZAN

Caption: JAK2 overexpression alleviates C2C12 myoblasts I/R injury through the AKT and ERK1/2 pathway. As JAK2 is overexpressed in C2C12 myoblasts cells, the same extracellular stimuli will activate more JAK2, leading to its phosphorylation. Phosphorylated JAK2 can activate PI3K and Ras but without STAT3, resulting in activation of the AKT and ERK1/2 signaling pathway, which further activates mTOR and promotes Bcl-2, Bcl-XL and CREB up-regulation and caspase 9 down-regulation, contributing to inhibition of autophagy and apoptosis and thus making JAK2 perform an important protective role in I/R injury. (Bad: Bcl-xL/Bcl-2-associated death promoter; CREB: cAMP regulatory-binding protein; Bcl-2: B-cell lymphoma-2; Bcl-XL: B-cell lymphoma-extra large).
